lupeol biosynthetic gene cluster from Lotus japonicus (MIBiG BGC0001317)

Organism: Lotus japonicus (NCBI taxon 34305)
Biosynthetic class: terpene
Locus: MIBIG.BGC0001317.1
Annotation: completeness unknown, quality questionable.

Compounds
lupeol: C30H50O, 426.3862 Da; SMILES CC(=C)[C@@H]1CC[C@]2([C@H]1[C@H]3CC[C@@H]4[C@]5(CC[C@@H](C([C@@H]5CC[C@]4([C@@]3(CC2)C)C)(C)C)O)C)C; bioactivity: antibacterial, anticancer, antiinflammatory, antioxidant, antibacterial at 12.25 mg/mL, antitumor at 52.44 micromolar; database ids pubchem:259846

Genes, in cluster order
chr3.CM0292.30.r2.m (53 aa, + strand)
chr3.CM0292.40.r2.m (762 aa, - strand)
chr3.CM0292.50.r2.m (112 aa, + strand)
chr3.CM0292.80.r2.m (223 aa, + strand)
chr3.CM0292.90.r2.m (51 aa, + strand)
chr3.CM0292.100.r2.m (213 aa, - strand)
chr3.CM0292.110.r2.m (497 aa, - strand). predicted role: biosynthetic, additional; domains p450
chr3.CM0292.120.r2.m (147 aa, + strand)
chr3.CM0292.180.r2.m (475 aa, + strand). predicted role: biosynthetic, additional; domains p450
chr3.CM0292.210.r2.m (483 aa, + strand)
chr3.CM0292.230.r2.m (147 aa, + strand)
chr3.CM0292.240.r2.m (605 aa, + strand)
chr3.CM0292.270.r2.d (170 aa, + strand)
chr3.CM0292.280.r2.d (567 aa, - strand)
chr3.CM0292.290.r2.d (50 aa, - strand)
chr3.CM0292.320.r2.m (717 aa, - strand)
chr3.CM0292.330.r2.m (291 aa, - strand)
chr3.CM0292.340.r2.m (69 aa, + strand)

References: PMID 23909862, doi:10.1016/j.phrs.2020.105373, doi:10.1016/j.jgar.2016.10.006, doi:10.1007/s13402-016-0311-7